Compound: Trimethobenzamide
KEGG compound C07178

Properties:
- Formula: C21H28N2O5
- Exact mass: 388.1998
- Mol weight: 388.46

Comment:
- Same as: D08643

Cross-references:
- CAS: 138-56-7
- PubChem: 9387
- ChEBI: 27796
- NIKKAJI: J5.636G
